Organism: Homo sapiens
Source: OmniPath curated transcription factor targets

Targets, with the resources that list them (1):
- ITGB1 (integrin subunit beta 1): CollecTRI, DoRothEA, ExTRI, SIGNOR, TRRUST; PMID 21501586

Transcription factor: HOXD1 (homeobox D1)
